MNXR171733: reaction in the MetaNetX namespace

Reaction: cytidine(72) in tRNA (MNXM1091192) + S-adenosyl-L-methionine (MNXM1363767) = 5-methylcytidine(72) in tRNA (MNXM1091193) + S-adenosyl-L-homocysteine (MNXM1102167)
Not balanced or not checked.

The same reaction in each source database:
- Rhea 61988: cytidine(72) in tRNA + S-adenosyl-L-methionine = 5-methylcytidine(72) in tRNA + S-adenosyl-L-homocysteine + H(+)
